MNXR195349: indoleamine 2,3-dioxygenase

Reaction: Enzyme-ferrous Fe(II) heme-Tryptophan complex (MNXM1100217) + CO (MNXM726637) = Enzyme-ferrous Fe(II) heme-CO-Tryptophan complex (MNXM1137630)
Not balanced or not checked.
Compounds:
- Enzyme-ferrous Fe(II) heme-Tryptophan complex (MNXM1100217; sabiorkM:31160)
- CO (MNXM726637; chebi:17245), CO, charge 0, SMILES [C-]#[O+]
- Enzyme-ferrous Fe(II) heme-CO-Tryptophan complex (MNXM1137630; sabiorkM:32559)
EC numbers: 1.13.11.52 (indoleamine 2,3-dioxygenase)

The same reaction in each source database:
- SABIO-RK 15997: Carbon monoxide + Enzyme-ferrous Fe(II) heme-Tryptophan complex = Enzyme-ferrous Fe(II) heme-CO-Tryptophan complex
